Betaine Metabolism
Source: PathBank, through Pathway Commons. Organism: Homo sapiens.
Genes (8): AHCY, ALDH7A1, BHMT, CHDH, MAT2A, MAT2B, MTR, PEMT
Small molecules (20): 5,6,7,8-tetrahydrofolic acid; 5-methyltetrahydrofolic acid; ATP; L-methionine; N,N-dimethylglycine; NAD(+); NADH; S-adenosyl-L-homocysteine; S-adenosyl-L-methionine; acceptor; adenosine; betaine aldehyde; choline; diphosphate(4-); electron donor; glycine betaine; homocysteine; phosphate(3-); phosphatidyl-N-methylethanolamine; water
Pathway Commons derived these pairs by rule from the database's reactions. Any PMIDs belong to those reactions, and may not test the pair.

Network:
AHCY catalyses a step that precedes the step catalysed by BHMT [PMID 2596825, 8798461, 9281325, 9586999, 12590576, 18457970 and 1 more]; MTR [PMID 2407589, 2596825, 8968736, 8968737, 9013615, 9586999 and 3 more].
ALDH7A1 catalyses a step that precedes the step catalysed by BHMT [PMID 8798461, 20207735].
BHMT catalyses a step that precedes the step catalysed by MAT2A, MAT2B [PMID 8798461, 9175157, 9281325, 10514445, 10644686, 12163696 and 1 more]; MTR.
CHDH catalyses a step that precedes the step catalysed by ALDH7A1 [PMID 12951056, 14429690, 20207735, 23906661].
Each of MAT2A, MAT2B catalyses a step that precedes the step catalysed by PEMT [PMID 3057511, 9175157, 10100195, 10514445, 10644686, 11420179 and 1 more].
MTR catalyses a step that precedes the step catalysed by MAT2A, MAT2B [PMID 2407589, 8968736, 8968737, 9013615, 9175157, 10514445 and 3 more].
PEMT catalyses a step that precedes the step catalysed by AHCY [PMID 3057511, 9586999, 10100195, 11420179, 12590576, 15024124 and 1 more].
acceptor is consumed under control of CHDH [PMID 23906661].
choline is consumed under control of CHDH [PMID 12951056, 14429690, 15321791, 23906661].
water is consumed under control of ALDH7A1, MAT2A, MAT2B.
S-adenosyl-L-methionine is consumed under control of PEMT.
Each of ATP, L-methionine is consumed under control of MAT2A, MAT2B.
5-methyltetrahydrofolic acid is consumed under control of MTR [PMID 8968736, 9013615].
betaine aldehyde is consumed under control of ALDH7A1 [PMID 20207735].
NAD(+) is consumed under control of ALDH7A1.
S-adenosyl-L-homocysteine is consumed under control of AHCY [PMID 2596825, 12590576, 26974671].
homocysteine is consumed under control of BHMT; MTR [PMID 20532609].
glycine betaine is consumed under control of BHMT [PMID 8798461, 9281325, 18230605, 18457970, 23665415].
acceptor is used to produce betaine aldehyde, electron donor.
choline is used to produce electron donor; betaine aldehyde [PMID 12951056, 14429690, 15321791].
water is used to produce NADH, S-adenosyl-L-methionine, diphosphate(4-), glycine betaine, phosphate(3-).
S-adenosyl-L-methionine is used to produce phosphatidyl-N-methylethanolamine; S-adenosyl-L-homocysteine [PMID 1528988, 1594447, 1847521, 1965190, 2001229, 2403362 and 29 more].
Each of ATP, L-methionine is used to produce S-adenosyl-L-methionine, diphosphate(4-), phosphate(3-).
5-methyltetrahydrofolic acid is used to produce L-methionine [PMID 8968736, 9013615]; 5,6,7,8-tetrahydrofolic acid.
betaine aldehyde is used to produce NADH; glycine betaine [PMID 7646513, 10505788, 15321791, 20207735].
NAD(+) is used to produce NADH, glycine betaine.
S-adenosyl-L-homocysteine is used to produce adenosine [PMID 2596825, 12590576]; homocysteine.
homocysteine is used to produce 5,6,7,8-tetrahydrofolic acid, L-methionine, N,N-dimethylglycine.
glycine betaine is used to produce L-methionine, N,N-dimethylglycine [PMID 9281325].
AHCY controls production of adenosine [PMID 1711890, 2596825, 7305945, 9586999, 12590576, 18769049]; homocysteine [PMID 18487201].
ALDH7A1 controls production of NADH; glycine betaine [PMID 20207735].
BHMT controls production of L-methionine, N,N-dimethylglycine [PMID 9281325].
CHDH controls production of electron donor; betaine aldehyde [PMID 12951056, 14429690, 15321791, 23906661].
Each of MAT2A, MAT2B controls production of S-adenosyl-L-methionine, diphosphate(4-), phosphate(3-).
MTR controls production of L-methionine [PMID 8968736, 9013615]; 5,6,7,8-tetrahydrofolic acid.
PEMT controls production of S-adenosyl-L-homocysteine, phosphatidyl-N-methylethanolamine.
acceptor reacts with choline.
water reacts with ATP, L-methionine, NAD(+), betaine aldehyde.
ATP reacts with L-methionine.
5-methyltetrahydrofolic acid reacts with homocysteine.
betaine aldehyde reacts with NAD(+).
homocysteine reacts with glycine betaine.
Found in complexes with one another: MAT2A, MAT2B [PMID 14681455, 25075345].